C22964
KEGG compound C22964
Also called: GPI-anchor biosynthesis intermediate 2

## Reactions
C22963 + H2O <=> C22964 + Unsaturated fatty acid (R13394, EC 3.1.1.-)
C22964 + Stearoyl-CoA <=> C22965 + CoA (R13396, EC 2.3.1.-)

## Pathways
Glycosylphosphatidylinositol (GPI)-anchor biosynthesis (map00563)
Metabolic pathways (map01100)
